Reaction: H2O + O-1-Alk-1-enyl-2-acyl-sn-glycero-3-phosphoethanolamine <-> Carboxylate + 1-(1-Alkenyl)-sn-glycero-3-phosphoethanolamine (SABIO-RK)